Mir466 (MGI:MGI:3619454)
Organism: Mus musculus
Type: Gene Ontology causal activity model

Annotated activities:
- Mir466 acts causally upstream of or within cellular response to estrogen stimulus [direct assay: PMID 18791161]
- Mir466 acts causally upstream of or within regulation of gene expression [direct assay: PMID 20708584]